MNXR160199: OxalateH antiporter periplasm

Reaction: PMF [side 1] + oxalate [side 2] = PMF [side 2] + oxalate [side 1]
Mass and charge balanced. Transport between compartments.
Compounds:
- PMF (MNXM01; mnx:PMF), H, charge 1, SMILES [H+]
- oxalate (MNXM291; chebi:30623), C2O4, charge -2, SMILES O=C([O-])C(=O)[O-]

The same reaction in each source database:
- BiGG OXAtpp (OxalateH antiporter periplasm): Oxalate [cytosol] + H+ [periplasm] = H+ [cytosol] + Oxalate [periplasm]
